SynGO synapse annotation of Rab17
Organism: Mus musculus
Type: Gene Ontology causal activity model
Rationale: Figure 3, 4: Rab17 co-localizes with Syntaxin-4 (STX4) in the soma, dendritic shaft, tip, and spine. Figure 5,6: Rab17 is required for polarized trafficking of Syntaxin-4 to the dendrite. Figure 2,7: Rab17 is required for surface expression of GluK2 (GRIK2) without affecting its trafficking. Taken together, Rab17 was shown to transport Syntaxin-4 from cell soma to dendrites and postsynapses in mouse hippocampal neurons, thereby regulating surface expression of GluK2.. Experimental description: - "At 8 DIV, mouse hippocampal neurons were co-transfected w..." - Overexpressed Rab17 is of mouse species (traced back via blast analsysis of primer sequence ATGGCGCAGGCTGCTGG)
Gene products: Rab17

Annotated activities:
1. activity of Rab17 [cell-based assay, confocal microscopy, over expression analysis: PMID 24895134]
   part of: anterograde dendritic transport (occurs in glutamatergic synapse (part of hippocampal formation)) [PMID 24895134]